EC 3.5.4.2: adenine deaminase (BRENDA) (part 2 of 2)
Reaction: adenine + H2O = hypoxanthine + NH3

Specific activity:
- 139 nkat/mg with substrate adenine; Saccharomyces cerevisiae [Pospisilova 2008]
- 326 nkat/mg with substrate adenine; Schizosaccharomyces pombe [Pospisilova 2008]
- comparable molecular properties with mammalian enzymes, adenine most favoured substrate, also hydrolyzes N6-substituted adenines from the cytokinin group of plant hormones, reaction products identified by mass spectroscopy, relative reaction rates given; Schizosaccharomyces pombe [Pospisilova 2008]
- 0.012 µmol/min/mg; Leishmania braziliensis [Kidder 1979]
- 0.014-0.14 µmol/min/mg; Saccharomyces cerevisiae [Deeley 1992]
- 0.071 µmol/min/mg (in crude extracts); Crithidia fasciculata [Kidder 1977]
- 0.22 µmol/min/mg; Leishmania mexicana [Kidder 1979]
- 0.58 µmol/min/mg; Leishmania tarentolae [Kidder 1979]
- 0.64 µmol/min/mg; Leishmania donovani [Kidder 1979]
- 0.71 µmol/min/mg; Crithidia fasciculata [Kidder 1979]
- 1.4 µmol/min/mg (no addition of divalent cation, pH 7.0, temperature not specified in the publication); Methanocaldococcus jannaschii [Miller 2016]
- 1.88 µmol/min/mg (after 5.26fold purification, at pH 7.4 and 40°C); Blastobotrys adeninivorans [Jankowska 2013]
- 3.8 µmol/min/mg; Azotobacter vinelandii [Heppel 1957]
- 5.3 µmol/min/mg (presence of Fe2+, pH 7.0, temperature not specified in the publication); Methanocaldococcus jannaschii [Miller 2016]
- 5.8 µmol/min/mg (presence of Mn2+, pH 7.0, temperature not specified in the publication); Methanocaldococcus jannaschii [Miller 2016]
- 5.97 µmol/min/mg (pH 7.5, 37°C); Escherichia coli [Matsui 2001]
- 8.34 µmol/min/mg (recombinant protein, adenine as substrate, 0.067 mM in 0.2 M phosphate buffer, 33°C, pH 7.0, adenine most favoured substrate, also hydrolyzes N6-substituted adenines from the cytokinin group of plant hormones, reaction products identified by mass spectroscopy, relative reaction rates given); Saccharomyces cerevisiae [Pospisilova 2008]

Function:
- malfunction (deletion of the AAH locus in intact parasites establishes that AAH is not an essential gene and that -/-aah cells are capable of salvaging the same range of purine nucleobases and nucleosides as wild type Leishmania donovani. The aah null mutant is able to infect murine macrophages in vitro and in mice, although the parasite loads in both model systems are modestly reduced compared with wild type infections); Leishmania donovani [Boitz 2012]

Expression:
- Western blot analysis establishes that AAH is expressed in both life cycle stages of Leishmania donovani; Leishmania donovani [Boitz 2012]

Localisation:
- cytosol; Leishmania donovani [Boitz 2012]
- extracellular; Streptomyces sp. [Jun 1984]
- intracellular; Saccharomyces cerevisiae, Schizosaccharomyces pombe [Deeley 1992, Pospisilova 2008]
- intracellular (probably cytosol); Crithidia fasciculata [Kidder 1977]
- soluble; Blastobotrys adeninivorans [Jankowska 2013]

Variants:
- isolation and analysis of three deletion mutants srb10, srb11 and saf1 (ybr280c) affecting AAH1 expression during post-diauxic growth and in early stationary phase, overview; Saccharomyces cerevisiae [Escusa 2006]
- C127A (10fold decrease in kcat over the wild-type); Methanocaldococcus jannaschii [Miller 2016]
- C127S (complete loss of activity); Methanocaldococcus jannaschii [Miller 2016]
- D118N (mutant is able to bind 2 metals per active site, kcat (adenine): 173/sec); Escherichia coli [Kamat 2011]
- D284A (mutants is able to bind two equivalents of Mn2+ or Fe2+ in the active site but mutant is unable to catalyze the deaminase reaction); Escherichia coli [Kamat 2011]
- D285A (mutant is able to bind 2 metals per active site, kcat (adenine): 37/sec); Escherichia coli [Kamat 2011]
- D474N (mutant is able to bind 2 metals per active site, kcat (adenine): 171/sec); Escherichia coli [Kamat 2011]
- E121Q (mutant is able to bind 2 metals per active site, kcat (adenine): 57/sec); Escherichia coli [Kamat 2011]
- E185Q (mutant shows total loss of catalytic activity as well as the ability to bind divalent metals in the active site); Escherichia coli [Kamat 2011]
- E236Q (mutants is able to bind two equivalents of Mn2+ or Fe2+ in the active site but mutant is unable to catalyze the deaminase reaction); Escherichia coli [Kamat 2011]
- H120N (mutant is able to bind 2 metals per active site, kcat (adenine): 0.13/sec); Escherichia coli [Kamat 2011]
- H214N (mutant shows total loss of catalytic activity as well as the ability to bind divalent metals in the active site); Escherichia coli [Kamat 2011]
- H214Q (mutant shows total loss of catalytic activity as well as the ability to bind divalent metals in the active site); Escherichia coli [Kamat 2011]
- H235C (mutant shows total loss of catalytic activity as well as the ability to bind divalent metals in the active site); Escherichia coli [Kamat 2011]
- H235D (mutant shows total loss of catalytic activity as well as the ability to bind divalent metals in the active site); Escherichia coli [Kamat 2011]
- H235N (mutant shows total loss of catalytic activity as well as the ability to bind divalent metals in the active site); Escherichia coli [Kamat 2011]
- H235Q (mutant shows total loss of catalytic activity as well as the ability to bind divalent metals in the active site); Escherichia coli [Kamat 2011]
- H473N (mutant is able to bind 2 metals per active site, kcat (adenine): 178/sec); Escherichia coli [Kamat 2011]
- H90C (mutant is unable to bind either iron or manganese); Escherichia coli [Kamat 2011]
- H90D (mutant is unable to bind either iron or manganese); Escherichia coli [Kamat 2011]
- H90N (mutant is able to bind two equivalents of Mn2+ or Fe2+ per monomer and shows a kcat of about 5% of the wild-type enzyme); Escherichia coli [Kamat 2011]
- H90Q (mutant is unable to bind either iron or manganese); Escherichia coli [Kamat 2011]
- H92C (mutant shows total loss of catalytic activity as well as the ability to bind divalent metals in the active site); Escherichia coli [Kamat 2011]
- H92D (mutant shows total loss of catalytic activity as well as the ability to bind divalent metals in the active site); Escherichia coli [Kamat 2011]
- H92N (mutant shows total loss of catalytic activity as well as the ability to bind divalent metals in the active site); Escherichia coli [Kamat 2011]
- H92Q (mutant shows total loss of catalytic activity as well as the ability to bind divalent metals in the active site); Escherichia coli [Kamat 2011]
- S95A (mutant is able to bind 2 metals per active site, kcat (adenine): 78/sec); Escherichia coli [Kamat 2011]

Subunits:
- x * 46000, SDS-PAGE; Saccharomyces cerevisiae [Pospisilova 2008]
- x * 48000, SDS-PAGE; Schizosaccharomyces pombe [Pospisilova 2008]
- homodimer (2 * 60000, SDS-PAGE); Escherichia coli [Matsui 2001]
- monomer (1 * 40000, SDS-PAGE); Blastobotrys adeninivorans [Jankowska 2013]
- monomer (1 * 66000, SDS-PAGE); Methanocaldococcus jannaschii [Miller 2016]
- monomer (x * 41000, SDS-PAGE); Kluyveromyces lactis [Mahor 2018]

Molecular weight:
- 120000 Da (gel filtration); Escherichia coli [Matsui 2001]
- 37000 Da (gel filtration); Pseudomonas synxantha [Sakai 1978]
- 39630 Da (calculated); Saccharomyces cerevisiae [Pospisilova 2008]
- 39630 Da (deduced from sequence); Saccharomyces cerevisiae [Pospisilova 2008]
- 40000 Da (gel filtration); Blastobotrys adeninivorans [Jankowska 2013]
- 40800 Da (SDS-PAGE); Leishmania donovani [Boitz 2012]
- 41200 Da (calculated); Schizosaccharomyces pombe [Pospisilova 2008]
- 41200 Da (deduced from sequence); Schizosaccharomyces pombe [Pospisilova 2008]
- 46000 Da (SDS-PAGE); Saccharomyces cerevisiae [Pospisilova 2008]
- 46000 Da (gel filtration); Kluyveromyces lactis [Mahor 2018]
- 48000 Da (SDS-PAGE); Schizosaccharomyces pombe [Pospisilova 2008]
- 60000 Da (2 * 60000, SDS-PAGE); Escherichia coli [Matsui 2001]
- 80000 Da (gel filtration); Methanocaldococcus jannaschii [Miller 2016]

pH optimum:
- 6; Kluyveromyces lactis [Mahor 2018]
- 6-7.5; Crithidia fasciculata [Kidder 1977]
- 6.5-7; Escherichia coli, Blastobotrys adeninivorans [Matsui 2001, Jankowska 2013]
- 6.5-7.5 (substrate: 2-amino-6-chloropurine); Pseudomonas synxantha [Jun 1979]
- 6.7 (0.2 M phosphate buffer, 33°C); Schizosaccharomyces pombe [Pospisilova 2008]
- 6.7 (assay at); Schizosaccharomyces pombe [Pospisilova 2008]
- 6.7-7.7; Azotobacter vinelandii [Heppel 1957]
- 7 (0.2 M phosphate buffer, 30-37°C); Saccharomyces cerevisiae [Pospisilova 2008]
- 7 (assay at); Schizosaccharomyces pombe, Saccharomyces cerevisiae [Abbondandolo 1971, Deeley 1992, Pospisilova 2008]
- 7 (enzyme not purified); Streptomyces viridiviolaceus [Allam 1981]
- 7 (substrate: adenine and 6-bromopurine); Pseudomonas synxantha [Jun 1979]
- 7-7.5 (medium at); Streptomyces sp. [Jun 1984]
- 7.5 (substrate: 6-chloropurine, 6-iodopurine, 2,6-diaminopurine); Pseudomonas synxantha [Jun 1979]
- 7.6 (assay at); Bacillus subtilis [Nygaard 1996]
- 8; Crithidia fasciculata, Leishmania donovani, Leishmania tarentolae, Leishmania mexicana, Leishmania braziliensis [Kidder 1979]
- 9 (Tris-HCl buffer at); Pseudomonas synxantha [Sakai 1978]

pH range:
- 4-8; Kluyveromyces lactis [Mahor 2018]
- 5-8.5 (pH 5: about 30% of maximal activity, pH 8.5: about 20% of maximal activity); Crithidia fasciculata [Kidder 1977]
- 6-8 (potassium phosphate buffer, maximal activity pH 7); Pseudomonas synxantha [Sakai 1978]
- 7-9 (Tris-HCl buffer, maximal activity pH 9); Pseudomonas synxantha [Sakai 1978]
- 7.5-9 (glycine-NaOH buffer, maximal activity pH 7); Pseudomonas synxantha [Sakai 1978]

Temperature optimum:
- 30 °C; Kluyveromyces lactis [Mahor 2018]
- 30-37 °C (0.2 M phosphate buffer, pH 7.0); Saccharomyces cerevisiae [Pospisilova 2008]
- 33 °C (0.2 M phosphate buffer, pH 6.7); Schizosaccharomyces pombe [Pospisilova 2008]
- 33 °C (assay at); Schizosaccharomyces pombe [Pospisilova 2008]
- 35 °C (ranges from 30-37°C); Saccharomyces cerevisiae [Pospisilova 2008]
- 37 °C (assay at); Homo sapiens [Bellé 2011]
- 40 °C; Blastobotrys adeninivorans [Jankowska 2013]
- 40 °C (enzyme not purified); Streptomyces viridiviolaceus [Allam 1981]
- 40-45 °C; Pseudomonas synxantha [Sakai 1978]
- 60 °C; Escherichia coli [Matsui 2001]

Temperature range:
- 25-55 °C; Pseudomonas synxantha [Sakai 1978]
- 30-37 °C (determined at pH 7.0); Saccharomyces cerevisiae [Pospisilova 2008]

pH stability:
- activity highest in potassium phosphate buffer, decreasing activity to 75% in Tris/HCl buffer and to 30% in MOPS buffer; Saccharomyces cerevisiae, Schizosaccharomyces pombe [Pospisilova 2008]
- 5.5-7.5 (the enzyme has maximal stability at 30°C for 24 h in HEPES buffer at pHs between 5.5 and 7.5); Blastobotrys adeninivorans [Jankowska 2013]

Thermal stability:
- prolonged storage in solution, at -20°C in presence of 50% glycerol, at -80°C in presence of 10-20% glycerol; Saccharomyces cerevisiae, Schizosaccharomyces pombe [Pospisilova 2008]
- 30-50 °C (the enzyme loses 35% of its catalytic function in 1 h at 40°C, whereas at 30°C, the activity of the enzyme remains stable. At 50°C, the activity drops within 10 min to zero); Blastobotrys adeninivorans [Jankowska 2013]
- 37 °C (pH 7.0, potassium phosphate buffer, unstable); Pseudomonas synxantha [Sakai 1978]
- 50 °C (95% loss of activity after 1 min); Leishmania donovani, Leishmania tarentolae, Leishmania mexicana, Leishmania braziliensis [Kidder 1979]
- 55 °C (less than 10% loss of activity after 60 min); Crithidia fasciculata [Kidder 1977]
- 55 °C (pH 6.5, 80% loss of activity after 60 min); Azotobacter vinelandii [Heppel 1957]
- 60 °C (mutant C127S, stable up to); Methanocaldococcus jannaschii [Miller 2016]
- 65 °C (20% loss of activity after 5 min); Crithidia fasciculata [Kidder 1977]
- 90 °C (wild-type, stable up to); Methanocaldococcus jannaschii [Miller 2016]

Stability:
- after dissolving the freeze-dried enzyme a significant decrease od activity is observed within 3-4 h; Saccharomyces cerevisiae, Schizosaccharomyces pombe [Pospisilova 2008]
- bovine serum albumin protects against heat inactivation in dilute solutions; Crithidia fasciculata [Kidder 1977]
- dialysis, 24 h against 0.9% KCl, stable; Azotobacter vinelandii [Heppel 1957]

Storage:
- -15°C, ammonium sulfate, for at least 2 months; Azotobacter vinelandii [Heppel 1957]
- 4°C, 10 mM phoshate buffer, pH7.5, 20 mM 2-mercaptoethanol, 1-2 weeks, minimal losses; Crithidia fasciculata, Leishmania tarentolae [Kidder 1979]
- 4°C, 25 mM Tris, 100 mM NaCl, 15% glycerol and pH 6.0, stable for a month; Kluyveromyces lactis [Mahor 2018]
- activity of purified protein is stable for 1-2 weeks when stored at 4°C at concentrations above 10 mg/ml with the addition of 20% (v/v) glycerol. Prolonged storage in solution is possible at -20°C with 50% (v/v) glycerol and at -80°C with 10-20% (v/v) glycerol or as freeze-dried powder; Schizosaccharomyces pombe, Saccharomyces cerevisiae [Pospisilova 2008]
- at 4°C in potassium buffer above a concentration of 10 mg/ml and in presence of 20% glycerol stable for 1-2 weeks, prolonged storage in solution at -20°C in presence of 50% glycerol and at -80°C in presence of 10-20% glycerol, or as freeze-dried powder; Saccharomyces cerevisiae, Schizosaccharomyces pombe [Pospisilova 2008]

Crystal structure:
- modeling of structure reveals (beta/alpha)8 barrel and amino acids H15, H17, H214, D295, E217 and H238 involved in catalytic mechanism; Aspergillus nidulans [Ribard 2003]
- molecular docking studies. Substrate adenine is unable to properly orient in the active site in the C127A and C127S mutant structures due to distinct differences in active site conformation and rotation of residue D261; Methanocaldococcus jannaschii [Miller 2016]
- the three-dimensional structure of adenine deaminase from Agrobacterium tumefaciens (Atu4426) is determined by X-ray crystallography at 2.2 A resolution; Escherichia coli [Kamat 2011]
- X-ray structures of Pa0148 (Pseudomonas aeruginos) and AAur1117 (Arthrobacter aurescens) are determined and reveal nearly identical distorted (beta/alpha)8 barrels with a single zinc ion that is characteristic of members of the amidohydrolase superfamily; Pseudomonas aeruginosa, Paenarthrobacter aurescens [Goble 2011]

Cloning:
- expressed in Escherichia coli Top10 cells; Blastobotrys adeninivorans [Jankowska 2013]
- expressed in Escherichia coli, pDrive, pet100/D-TOPO, pet151/D-TOPO vectors; Saccharomyces cerevisiae, Schizosaccharomyces pombe [Pospisilova 2008]
- expression in Escherichia coli; Saccharomyces cerevisiae, Kluyveromyces lactis, Methanocaldococcus jannaschii [Deeley 1992, Mahor 2018, Miller 2016]
- overexpression in Escherichia coli; Escherichia coli [Matsui 2001]
- overexpression in Escherichia coli BL21 (DE3); Schizosaccharomyces pombe, Saccharomyces cerevisiae [Pospisilova 2008]

Purification:
- ammonium sulfate precipitation, DEAE-Sepharose column chromatography, and Superdex 200 gel filtration; Blastobotrys adeninivorans [Jankowska 2013]
- gel filtration, SDS-PAGE; Saccharomyces cerevisiae, Schizosaccharomyces pombe [Pospisilova 2008]
- His-tagged, recombinant protein; Aspergillus nidulans [Ribard 2003]
- recombinant protein; Methanocaldococcus jannaschii [Miller 2016]
- recombonant protein; Escherichia coli [Matsui 2001]
- using Ni2+-nitrilotriacetate (Ni2+-NTA) column chromatography; Schizosaccharomyces pombe, Saccharomyces cerevisiae [Pospisilova 2008]

Application:
- food industry (in beer samples treated with adenine deaminase and guanine deaminase, the adenine concentration in beer drops 66-67% and guanine concentration in beer drops from 68.8 microM to a minimal amount); Kluyveromyces lactis [Mahor 2018]

Names used:
- aadA; Blastobotrys adeninivorans [Jankowska 2013]
- AAH; Leishmania donovani [Boitz 2012]
- Aah1p; Saccharomyces cerevisiae [Escusa 2006]
- AAur1117; Paenarthrobacter aurescens [Goble 2011]
- ADA; Homo sapiens, Kluyveromyces lactis [Bellé 2011, Mahor 2018]
- ADE; Escherichia coli [Kamat 2011]
- adenine deaminase; Schizosaccharomyces pombe, Saccharomyces cerevisiae [Pospisilova 2008]
- KLLAOE2317; Kluyveromyces lactis [Mahor 2018]
- MJ1459; Methanocaldococcus jannaschii [Miller 2016]
- NadA; Aspergillus nidulans [Ribard 2003]
- Pa0148; Pseudomonas aeruginosa [Goble 2011]
- Sgx9403e; Alteromonas macleodii [Goble 2011]
- Sgx9403g; Burkholderia sp. [Goble 2011]

References:
[Jun 1984] Jun, H.K.; Park, J.H. Exogenous adenine deaminase production by Streptomyces sp. J-350P (1984), Korean J. Appl. Microbiol. Bioeng., 12, 31-36.
[Allam 1981] Allam, A.M.; Elawamry, Z.A.; Elzainy, T.A. Discrete activities for adenine and adenosine deaminations in extracts of Streptomyces viridiviolaceus (1981), Egypt. J. Bot., 24, 149-152.
[Kidder 1979] Kidder, G.W.; Nolan, L.L. Adenine aminohydrolase: occurrence and possible significance in trypanosomid flagellates (1979), Proc. Natl. Acad. Sci. USA, 76, 3670-3672.
[Kidder 1977] Kidder, G.W.; Dewey, V.C.; Nolan, L.L. Adenine deaminase of a eukaryotic animal cell, Crithidia fasciculata (1977), Arch. Biochem. Biophys., 183, 7-12.
[Jun 1979] Jun, H.K.; Sakai, T. Some properties of adenine deaminase of Pseudomonas synxantha (1979), J. Ferment. Technol., 57, 294-299.
[Sakai 1978] Sakai, T.; Jun, H.K. Purification and characterisation of adenine deaminase in Pseudomonas synxantha (1978), J. Ferment. Technol., 56, 257-265.
[Heppel 1957] Heppel, L.A.; Hurwitz, J.; Horecker, B.L. Adenine deaminase of Azobacter vinelandii (1957), J. Am. Chem. Soc., 79, 630-633.
[Abbondandolo 1971] Abbondandolo, A.; Weyer, A.; Heslot, H.; Lambert, M. Study of adenine aminohydrolase in the yeast, Schizosaccharomyces pombe (1971), J. Bacteriol., 108, 959-963.
[Deeley 1992] Deeley, M.C. Adenine deaminase and adenine utilization in Saccharomyces cerevisiae (1992), J. Bacteriol., 174, 3102-3110.
[Nygaard 1996] Nygaard, P.; Duckert, P.; Saxild, H.H. Role of adenine deaminase in purine salvage and nitrogen metabolism and characterisation of the ade gene in Bacillus subtilis (1996), J. Bacteriol., 178, 846-853.
[Matsui 2001] Matsui, H.; Shimaoka, M.; Kawasaki, H.; Takenaka, Y.; Kurahashi, O. Adenine deaminase activity of the yicP gene product of Escherichia coli (2001), Biosci. Biotechnol. Biochem., 65, 1112-1118.
[Ribard 2003] Ribard, C.; Rochet, M.; Labedan, B.; Daignan-Fornier, B.; Alzari, P.; Scazzocchio, C.; Oestreicher, N. Sub-families of alpha/beta barrel enzymes: a new adenine deaminase family (2003), J. Mol. Biol., 334, 1117-1131.
[Escusa 2006] Escusa, S.; Camblong, J.; Galan, J.M.; Pinson, B.; Daignan-Fornier, B. Proteasome- and SCF-dependent degradation of yeast adenine deaminase upon transition from proliferation to quiescence requires a new F-box protein named Saf1p (2006), Mol. Microbiol., 60, 1014-1025.
[Pospisilova 2008] Pospisilova, H.; Sebela, M.; Novak, O.; Frebort, I. Hydrolytic cleavage of N6-substituted adenine derivatives by eukaryotic adenine and adenosine deaminases (2008), Biosci. Rep., 28, 335-347.
[Kamat 2011] Kamat, S.S.; Bagaria, A.; Kumaran, D.; Holmes-Hampton, G.P.; Fan, H.; Sali, A.; Sauder, J.M.; Burley, S.K.; Lindahl, P.A.; Swaminathan, S.; Raushel, F.M. Catalytic mechanism and three-dimensional structure of adenine deaminase (2011), Biochemistry, 50, 1917-1927.
[Goble 2011] Goble, A.; Zhang, Z.; Sauder, J.; Burley, S.; Swaminathan, S.; Raushel, F. Pa0148 from Pseudomonas aeruginosa catalyzes the deamination of adenine (2011), Biochemistry, 50, 6589-6597.
[Bellé 2011] Bellé, L.; Bitencourt, P.; Abdalla, F.; Guerra, R.; Funchal, C.; Moretto, M. An in vitro comparison of a new vinyl chalcogenide and sodium selenate on adenosine deaminase activity of human leukocytes (2011), Chem. Biol. Interact., 189, 141-145.
[Boitz 2012] Boitz, J.M.; Strasser, R.; Hartman, C.U.; Jardim, A.; Ullman, B. Adenine aminohydrolase from Leishmania donovani: unique enzyme in parasite purine metabolism (2012), J. Biol. Chem., 287, 7626-7639.
[Jankowska 2013] Jankowska, D.A.; Faulwasser, K.; Trautwein-Schult, A.; Cordes, A.; Hoferichter, P.; Klein, C.; Bode, R.; Baronian, K.; Kunze, G. Arxula adeninivorans recombinant adenine deaminase and its application in the production of food with low purine content (2013), J. Appl. Microbiol., 115, 1134-1146.
[Mahor 2018] Mahor, D.; Prasad, G.S. Biochemical characterization of Kluyveromyces lactis adenine deaminase and guanine deaminase and their potential application in lowering purine content in beer (2018), Front. Bioeng. Biotechnol., 6, 180 .
[Miller 2016] Miller, D.; Brown, A.; Xu, H.; Bevan, D.; White, R. Purine salvage in Methanocaldococcus jannaschii Elucidating the role of a conserved cysteine in adenine deaminase (2016), Proteins, 84, 828-840 .